Xipamide
Homo sapiens, Comparative Toxicogenomics Database, MeSH D014988

Effects on cell and tissue processes:
- Xipamide promotes the reaction [Chlorthalidone results in decreased regulation of blood pressure], in Cardiovascular System (PMID 7014105)
- Xipamide results in decreased regulation of blood pressure, in Cardiovascular System (PMID 7014105)
